Target: ZNF76
Organism: Homo sapiens
Identifier: P36508
Protein name: Zinc finger protein 76

Regulation collected from pathway and interaction resources:
1. Binding partners, no direction known: FHL2 [HINT, HuRI, IntAct; PMID 33961781, 32296183]; PIAS1 [HPRD, Lit-BM-17; PMID 15280358]; SMAD1 [HPRD, SPIKE; PMID 15231748]

Intercellular roles and location: intracellular